RPL23AP5 (Homo sapiens): relations recorded in Comparative Toxicogenomics Database

RPL23AP5 is affected by N-Nitrosopyrrolidine [PMID 32234424].